EC 1.14.13.43: questin monooxygenase (BRENDA)
Reaction: Questin + NADPH + H+ + O2 = demethylsulochrin + NADP+
Class: Oxidoreductases > Acting on paired donors, with incorporation or reduction of molecular oxygen > With NADH or NADPH as one donor, and incorporation of one atom of oxygen into the other donor
Synonyms: questin oxygenase
MetaCyc pathways: geodin biosynthesis

Protein in Aspergillus terreus: studied in [Fuji 1988]
Natural substrates and products in Aspergillus terreus: questin + NADPH + H+ + O2 -> demethylsulochrin + NADP+ (absolute requirement for oxygen and NADPH) [Fuji 1988]
Cofactors in Aspergillus terreus: NADPH (highly specific) [Fuji 1988]
Specific activity in Aspergillus terreus: 0.03 µmol/min/mg (crude extract) [Fuji 1988]
Localisation in Aspergillus terreus: cytosol [Fuji 1988]
Source tissue in Aspergillus terreus: mycelium [Fuji 1988]
pH optimum in Aspergillus terreus: 7.5 [Fuji 1988]
Thermal stability in Aspergillus terreus: 4 °C (complete loss of activity overnight) [Fuji 1988]
Stability in Aspergillus terreus: very unstable, polyols, non-ionic detergents and EDTA have stabilizing effects [Fuji 1988]
Storage in Aspergillus terreus: cold room, 0.01 M Tris-HCl, pH 7.5, 50% ethylene glycol, v/v, 1 mM EDTA, 0.05% Tween 80, w/v, 70-80% of its original activity after 2 days [Fuji 1988]
Purification in Aspergillus terreus: partial, additional functional protein or proteins required for full activity [Fuji 1988]

Protein in Aspergillus sp. FVL2: isolated from the traditional medicinal fennel plant, Foeniculum vulgare, Egypt, MW281863 [Shaaban 2021]
Natural substrates and products in Aspergillus sp. FVL2: questin and 7-demethyl-neosulochrin are detected in strain FVL2, the latter is another isomer arising from ring cleavage between C-10/C-10a at the other side of the anthraquinone, forming the carboxylic group at ring A [Shaaban 2021]; questin + NADPH + H+ + O2 -> demethylsulochrin + NADP+ [Shaaban 2021]
Cofactors in Aspergillus sp. FVL2: NADPH [Shaaban 2021]
Function in Aspergillus sp. FVL2: metabolism (the organism is cultured on rice medium, and the secondary metabolites are analysed by chromatographic separation delivering three newly identified natural products, 7-demethyl-neosulochrin, fumigaclavine, and N-benzoyl-tryptophan together with further 14 metabolites, 1-O-methyl-sulochrin-4'-sulfate, questin, laccaic acid, isorhodoptilometrin, fumigaclavine A, fumigaclavine C, fumitremorgin C, fumigaquinazoline C, tryptoquivaline J, trypacidin, 3'-O-demethyl-sulochrin, 1-O-methyl-sulochrin, protocatechuic acid, and vermelone. The chemical structures of the three newly identified metabolites are determined by NMR spectroscopy and ESI HR mass spectrometry. The discovery of the seco-anthraquinone 7-demethyl-neosulochrin reveals a second type of ring cleavage by a questin oxygenase. Except for the moderate activity of trypacidin against Staphylococcus aureus, 7-demethyl-neosulochrin, 1-O-methyl-sulochrin, 1-O-methyl-sulochrin-4'-sulfate, isorhodoptilometrin, fumigaclavine A, fumigaclavine C, fumigaquinazoline C, tryptoquivaline J, 3'-O-demethyl-sulochrin and vermelone are inactive in the agar diffusion assay against Staphylococcus aureus, Bacillus subtilis, Pseudomonas aeruginosa, and Candida albicans. Demethylneosulochrin, 1-O-methyl-sulochrin-4'-sulfate, 1-O-methyl-sulochrin, fumigaclavine I, and 3-O-demethyl-sulochrin are tested additionally against the human leukemia HL-60 cell line but display no cytotoxicity) [Shaaban 2021]
Cloning in Aspergillus sp. FVL2: DNA and amino acid sequence determination and analysis, phylogenetic analysis and tree [Shaaban 2021]

References:
[Fuji 1988] Fuji, I.; Ebizuka, Y.; Sankawa, U. A novel anthraquinone ring cleavage enzyme from Aspergillus terreus (1988), J. Biochem., 103, 878-883.
[Shaaban 2021] Shaaban, M.; Abdel-Razek, A.S.; Previtali, V.; Clausen, M.H.; Gotfredsen, C.H.; Laatsch, H.; Ding, L. Sulochrins and alkaloids from a fennel endophyte Aspergillus sp. FVL2 (2021), Nat. Prod. Res., 2021, 1-11 .